angiotensin II receptor type 2
KEGG ortholog K04167
Symbol: AGTR2

[Pathways]
- Neuroactive ligand-receptor interaction (map04080)
- Hormone signaling (map04081)
- Adrenergic signaling in cardiomyocytes (map04261)
- Renin-angiotensin system (map04614)

[Functional classification]
- KEGG Orthology (KO) > Brite Hierarchies > Protein families: signaling and cellular processes > G protein-coupled receptors
- G protein-coupled receptors > Rhodopsin family > Peptide > Angiotensin

[Genes in model organisms]
- Homo sapiens (human): AGTR2
- Mus musculus (house mouse): Agtr2
- Rattus norvegicus (rat): Agtr2
- Danio rerio (zebrafish): agtr2

[Cross-references]
- GO: 0004945

[References]
- Wruck CJ et al. Regulation of transport of the angiotensin AT2 receptor by a novel membrane-associated Golgi protein. Arterioscler Thromb Vasc Biol 25:57-64 (2005) doi:10.1161/01.ATV.0000150662.51436.14
